Roles of mTOR complexes in the kidney: implications for renal disease and transplantation
Roles of mTOR complexes in the kidney: implications for renal disease and transplantation. Daniel Fantus, et al. Nat Rev Nephrol. 2016 Oct;12(10):587-609. PMC6553645, F3

mTOR shapes antigen-presenting cell (APC), natural killer (NK) cell, T cell, B cell and endothelial cell homeostasis, growth and function. Depicted is the role of mTOR in cells known to be key mediators in the pathogenesis of cell- and antibody-mediated rejection. While our knowledge of mTOR function in T cells and DC is extensive, less is known about how mTOR modulates B cells, Tfh and NK cells. As a result of the pivotal role of mTOR in metabolic programming of all immune cells, global inhibition of this pathway with pharmacologic inhibitors will modulate the immune response in a manner that remains incompletely understood. Given the importance of complement in AMR, C3a and C5a receptor engagement on endothelial cells may affect their proliferation via mTOR-dependent events. Abbreviations: PC=plasma cell; APC encompasses dendritic cells and macrophages; PD-L1, programmed death ligand-1; VCAM, vascular cell adhesion molecule.

Possible Homo sapiens genes, matched automatically to the figure's text: PC, APC, CD86, VCAM1
